Compound: 6-Carboxymethyl-5-methyl-4-hydroxypyridin-2-ol
KEGG compound C23037

[Properties]
* Formula: C8H9NO4
* Exact mass: 183.0532
* Mol weight: 183.16

[Reactions]
* S-Adenosyl-L-methionine + 6-Carboxymethyl-5-methyl-4-hydroxypyridin-2-ol <=> S-Adenosyl-L-homocysteine + 6-Carboxymethyl-3,5-dimethyl-4-hydroxypyridin-2-ol (R13499, EC 2.1.1.400)

[Cross-references]
* PubChem: 513131688
